Organism: Mus musculus
Source: TRRUST v2
Content: regulatory links found by sentence-based text mining and checked by hand

Activated targets (2):
- Wnt10a (WNT family member 10A): PMID 23178591
- Pou5f1 (POU domain, class 5, transcription factor 1): PMID 18535151

Repressed targets (2):
- Fgf21 (fibroblast growth factor 21): PMID 23283977
- Pparg (peroxisome proliferator activated receptor gamma): PMID 23178591

Targets, direction not stated (2):
- Ccnd1 (cyclin D1): PMID 19010785
- Cdkn1a (cyclin dependent kinase inhibitor 1A): PMID 19056828

Transcription factor: Ehmt2 (euchromatic histone lysine N-methyltransferase 2)
